Hypoxanthine-guanine phosphoribosyltransferase (gene HPRT1, UniProt Q3SZ18, BMDBP00440)

Organism: Bos taurus
Type: enzyme
EC: 2.4.2.8
General function: Nucleotide transport and metabolism
Specific function: Converts guanine to guanosine monophosphate, and hypoxanthine to inosine monophosphate. Transfers the 5-phosphoribosyl group from 5-phosphoribosylpyrophosphate onto the purine. Plays a central role in the generation of purine nucleotides through the purine salvage pathway (By similarity).

Reactions:
Guanosine monophosphate + Pyrophosphate <=> Guanine + Phosphoribosyl pyrophosphate
Xanthylic acid + Pyrophosphate <=> Xanthine + Phosphoribosyl pyrophosphate
Inosinic acid + Pyrophosphate <=> Hypoxanthine + Phosphoribosyl pyrophosphate

Pathways:
IMP biosynthesis via salvage pathway; IMP from hypoxanthine: step 1/1; Purine Metabolism (SMP0087239)

Associated metabolites:
Guanine; Hypoxanthine; Pyrophosphate; Magnesium